# Dyskinetic syndrome
Organism: Homo sapiens
Source: DisGeNet, disease

Members (6):
- CP, DRD2, HTR2A, OPRM1, PDYN, PPP1R1B